N-(9Z-octadecenoyl)-L-tyrosine + H2O = L-tyrosine + (9Z)-octadecenoate
Rhea reaction RHEA:64184

Left side:
- N-(9Z-octadecenoyl)-L-tyrosine [N-oleoyl-L-tyrosine(1−)]: CHEBI:149734; formula C27H42NO4, charge -1; SMILES CCCCCCCC/C=C\CCCCCCCC(=O)N[C@@H](Cc1ccc(O)cc1)C(=O)[O-]
- H2O [water]: CHEBI:15377; formula H2O, charge 0; SMILES O
Right side:
- L-tyrosine [L-tyrosine zwitterion]: CHEBI:58315; formula C9H11NO3, charge 0; SMILES [NH3+][C@@H](Cc1ccc(O)cc1)C(=O)[O-]
- (9Z)-octadecenoate [oleate]: CHEBI:30823; formula C18H33O2, charge -1; SMILES CCCCCCCC/C=C\CCCCCCCC(=O)[O-]
Reaction SMILES (left to right): [H][C@@](CC1=CC=C(O)C=C1)(NC(=O)CCCCCCC/C=C\CCCCCCCC)C(=O)[O-].[H]O[H]>>[NH3+][C@@H](CC1=CC=C(O)C=C1)C(=O)[O-].CCCCCCCC/C=C\CCCCCCCC(=O)[O-]
Status: approved, chemically balanced.
Gene Ontology function: GO:0004046 aminoacylase activity
Specific form of: an N-(fatty acyl)-L-tyrosine + H2O = L-tyrosine + a fatty acid (RHEA:64188)

Enzymes curated in Swiss-Prot (7 proteins, 6 organisms):
- Mus musculus (Mouse): Pm20d1, N-fatty-acyl-amino acid synthase/hydrolase PM20D1 (Q8C165; physiological direction left-to-right; experimental; PMID:32271712)
- Bos taurus (Bovine): PM20D1, N-fatty-acyl-amino acid synthase/hydrolase PM20D1 (Q2T9M7; physiological direction left-to-right; by similarity)
- Danio rerio (Zebrafish) (Brachydanio rerio): pm20d1.2, N-fatty-acyl-amino acid synthase/hydrolase PM20D1.2 (Q08BB2; physiological direction left-to-right; by similarity); pm20d1.1, N-fatty-acyl-amino acid synthase/hydrolase PM20D1.1 (Q32LT9; physiological direction left-to-right; by similarity)
- Gallus gallus (Chicken): PM20D1, N-fatty-acyl-amino acid synthase/hydrolase PM20D1 (Q5ZL18; physiological direction left-to-right; by similarity)
- Homo sapiens (Human): PM20D1, N-fatty-acyl-amino acid synthase/hydrolase PM20D1 (Q6GTS8; physiological direction left-to-right; by similarity)
- Xenopus tropicalis (Western clawed frog) (Silurana tropicalis): pm20d1, N-fatty-acyl-amino acid synthase/hydrolase PM20D1 (Q08BT9; physiological direction left-to-right; by similarity)

Literature: PMID:32271712
